PTGER4
Organism: Homo sapiens
Identifier: P35408
Protein name: Prostaglandin E2 receptor EP4 subtype

Regulation collected from pathway and interaction resources:
PTGES complex acts on PTGER4 [CellChatDB, CellPhoneDB; PMID 21508345, 34949672]
PTGES2 complex acts on PTGER4 [CellChatDB, CellPhoneDB; PMID 21508345, 34949672]
PTGES3 complex acts on PTGER4 [CellChatDB, CellPhoneDB; PMID 21508345, 34949672]
PRKCB (Protein kinase C beta type) acts on PTGER4 [NetworKIN, phosphoELM; PMID 17570479]
SPP1 (Osteopontin) acts on PTGER4 [CellTalkDB; PMID 32103204]
Signalling regulators without a cited paper, each acts on PTGER4: PRKACA, PRKCA, PRKCD, PRKCE, PRKCG, PRKX, PRKY [phosphoELM]
PPARD (Peroxisome proliferator-activated receptor delta) induces transcription of PTGER4 [ExTRI, GEREDB, NTNU.Curated; PMID 16061473, 19347285]
AR (Androgen receptor) regulates transcription of PTGER4 [HTRIdb; PMID 20610535]
CEBPB (CCAAT/enhancer-binding protein beta) induces transcription of PTGER4 [ExTRI, NTNU.Curated; PMID 16061473]
FOXP3 (Forkhead box protein P3) regulates transcription of PTGER4 [HTRIdb; PMID 20554955]
NFKB1 (Nuclear factor NF-kappa-B p105 subunit) induces transcription of PTGER4 [ARACNe-GTEx, TRRUST, DoRothEA confidence D; PMID 23300802]
RELA (Transcription factor p65) induces transcription of PTGER4 [TRRUST, DoRothEA confidence D; PMID 23300802]
STAT3 (Signal transducer and activator of transcription 3) induces transcription of PTGER4 [TFactS; PMID 16293640]
XBP1 (X-box-binding protein 1) induces transcription of PTGER4 [TRRUST, DoRothEA confidence D; PMID 23300802]
hsa-miR-101-3p targets the mRNA of PTGER4 [miRTarBase; PMID 22353936]
5280360 acts on PTGER4 [Guide2Pharma; PMID 10462542, 10634944, 10952683, 16604093, 17495127]
5280363 acts on PTGER4 [Guide2Pharma; PMID 10462542, 10634944, 10952683]
448457 acts on PTGER4 [Guide2Pharma; PMID 10462542, 10952683]
5280723 acts on PTGER4 [Guide2Pharma; PMID 19584306]
5282411 acts on PTGER4 [Guide2Pharma; PMID 10952683]
Small molecules without a cited paper, each acts on PTGER4: 2733335 [CancerDrugsDB]
Phosphorylation at Ser222 by PRKACA [phosphoELM]; PRKX [phosphoELM]; PRKY [phosphoELM]
Phosphorylation at Ser259 by PRKCB [KEA, phosphoELM; PMID 17570479]; PRKACA [phosphoELM]; PRKX [phosphoELM]; PRKY [phosphoELM]; PRKCA [phosphoELM]; PRKCG [phosphoELM]; PRKCD [phosphoELM]; PRKCE [phosphoELM]
Phosphorylation at Ser354 by PRKCB [KEA, phosphoELM; PMID 17570479]; PRKCA [phosphoELM]; PRKCG [phosphoELM]; PRKCD [phosphoELM]; PRKCE [phosphoELM]
Phosphorylation at Ser430 by PRKCA [phosphoELM]; PRKCB [phosphoELM]; PRKCG [phosphoELM]; PRKCD [phosphoELM]; PRKCE [phosphoELM]
Phosphorylation at Thr433 by PRKCB [KEA, phosphoELM; PMID 17570479]; PRKCA [phosphoELM]; PRKCG [phosphoELM]; PRKCD [phosphoELM]; PRKCE [phosphoELM]
Phosphorylation at Ser460 by PRKCB [KEA, phosphoELM; PMID 17570479]; PRKCA [phosphoELM]; PRKCG [phosphoELM]; PRKCD [phosphoELM]; PRKCE [phosphoELM]
Phosphorylation at Ser484 by PRKCA [phosphoELM]; PRKCB [phosphoELM]; PRKCG [phosphoELM]; PRKCD [phosphoELM]; PRKCE [phosphoELM]

Intercellular roles and location: cell surface, extracellular, intracellular, plasma membrane, plasma membrane transmembrane, receptor, transmembrane